TRNA-queuosine biosynthesis in Burkholderia mallei (strain ATCC 23344)

Class: tRNA modification

Member: S-adenosylmethionine:tRNA ribosyltransferase-isomerase, gene queA (BMA2388), UniProt Q62H77, EC 2.4.99.17
  7-aminomethyl-7-carbaguanosine(34) in tRNA + S-adenosyl-L-methionine = epoxyqueuosine(34) in tRNA + adenine + L-methionine + 2 H(+) [RHEA:32155]
  Location: Cytoplasm
  Function: Transfers and isomerizes the ribose moiety from AdoMet to the 7-aminomethyl group of 7-deazaguanine (preQ1-tRNA) to give epoxyqueuosine (oQ-tRNA).
  Evidence for the pathway: by sequence model
Member: NADPH-dependent 7-cyano-7-deazaguanine reductase, gene queF (BMA0180), UniProt Q62MP8, EC 1.7.1.13
  7-aminomethyl-7-carbaguanine + 2 NADP(+) = 7-cyano-7-carbaguanine + 2 NADPH + 3 H(+) [RHEA:13409]
  Location: Cytoplasm
  Function: Catalyzes the NADPH-dependent reduction of 7-cyano-7-deazaguanine (preQ0) to 7-aminomethyl-7-deazaguanine (preQ1).
  Evidence for the pathway: by sequence model
